Organism: Homo sapiens
Location: Membrane; Multi-pass membrane protein (Potential)
General function: Involved in transporter activity
Specific function: High capacity transporter for mannose and fructose and, to a lesser extent, glucose, AMG, and galactose.
Domains: SSF (PF00474)

Associated metabolites
Sodium

Gene Ontology
Biological process: sodium ion transport; transmembrane transport
Cellular component: integral to membrane
Component: cell part; membrane
Function: transporter activity
Molecular function: transporter activity
Process: transmembrane transport; transport; establishment of localization

References
PMID 14702039, PMID 15489334, PMID 19690332, PMID 16625196

Protein: Sodium/glucose cotransporter 5 (gene SLC5A10, UniProt A0PJK1, HMDBP06840, locus 17p11.2); also called Na(+)/glucose cotransporter 5, Solute carrier family 5 member 10